MNXR160498: Formation of 1-Didecanoylglycerophosphoethanolamine (C12:0 Pe) by Phospholipase A2

Reaction: phosphatidylethanolamine (MNXM115) + H2O (WATER) = PE(12:0/0:0) (MNXM32692) + R total 2 position (MNXM739609)
Not balanced or not checked.
Compounds:
- phosphatidylethanolamine (MNXM115; chebi:16038), C7H12NO8P*2, charge 0, SMILES [*]C(=O)OCC(COP(=O)(O)OCCN)OC([*])=O
- H2O (WATER; mnx:WATER), H2O, charge 0, SMILES [H]O[H]
- PE(12:0/0:0) (MNXM32692; chebi:168574), C17H36NO7P, charge 0, SMILES CCCCCCCCCCCC(=O)OC[C@@H](O)COP(=O)(O)OCCN
- R total 2 position (MNXM739609; biggM:Rtotal2), CO2*, charge -1, SMILES [*]C(=O)[O-]

The same reaction in each source database:
- BiGG PEDH12_HSPLA2 (Formation of 1-Didecanoylglycerophosphoethanolamine (C12:0 Pe) by Phospholipase A2): H+ + R total 2 position + 1-Didecanoylglycerophosphoethanolamine (C12:0 Pe) = H2O H2O + Phosphatidylethanolamine (homo sapiens)
